ginsenoside Rg1
Homo sapiens, Comparative Toxicogenomics Database, MeSH C035054

Ginsenoside Rg1 results in increased expression of mRNA:
- FOS, TFF1 (PMID 16204943)
- NFE2L2 (PMID 22780686)

Ginsenoside Rg1 results in increased phosphorylation of protein:
- EIF4BP1, RPS6 (PMID 24386346)

Ginsenoside Rg1 results in increased expression of protein:
- MET (PMID 26115870)
- PGR (PMID 16204943)

Ginsenoside Rg1 affects the activity of protein:
- KCNH2 (PMID 15842772)

Ginsenoside Rg1 results in decreased expression of mRNA:
- MIR23A (PMID 26115870)

Interactions in context:
- ABCB11 protein results in increased transport of ginsenoside Rg1 (PMID 25297453)
- ABCC1 protein results in increased transport of ginsenoside Rg1 (PMID 25297453)
- ABCC2 protein results in increased transport of ginsenoside Rg1 (PMID 25297453)
- ABCG2 protein results in increased transport of ginsenoside Rg1 (PMID 25297453)
- ginsenoside Rg1 inhibits the reaction [Doxorubicin results in increased expression of AKT1 mRNA] (PMID 34783124)
- ginsenoside Rg1 promotes the reaction [Doxorubicin results in increased expression of APAF1 mRNA] (PMID 34783124)
- ginsenoside Rg1 inhibits the reaction [Lipopolysaccharides results in increased expression of ATF6 protein] (PMID 30918470)
- ginsenoside Rg1 promotes the reaction [Doxorubicin results in increased expression of ATM mRNA] (PMID 34783124)
- ginsenoside Rg1 promotes the reaction [Doxorubicin results in increased expression of BAX mRNA] (PMID 34783124)
- ginsenoside Rg1 inhibits the reaction [cobaltous chloride results in increased activity of CASP3 protein] (PMID 24386346)
- ginsenoside Rg1 promotes the reaction [Doxorubicin results in increased expression of CASP3 mRNA] (PMID 34783124)
- ginsenoside Rg1 promotes the reaction [Doxorubicin results in increased expression of CASP9 mRNA] (PMID 34783124)
- ginsenoside Rg1 affects the reaction [tert-Butylhydroperoxide affects the expression of CCNE1 protein] (PMID 15606011)
- ginsenoside Rg1 affects the reaction [tert-Butylhydroperoxide affects the expression of CDK2 protein] (PMID 15606011)
- ginsenoside Rg1 affects the reaction [tert-Butylhydroperoxide affects the expression of CDKN1A protein] (PMID 15606011)
- ginsenoside Rg1 promotes the reaction [Doxorubicin results in increased expression of CDKN1A mRNA] (PMID 34783124)
- ginsenoside Rg1 inhibits the reaction [Lipopolysaccharides results in increased expression of DDIT3 protein] (PMID 30918470)
- ginsenoside Rg1 inhibits the reaction [Lipopolysaccharides results in increased expression of ERN1 protein] (PMID 30918470)
- ginsenoside Rg1 promotes the reaction [Doxorubicin results in increased expression of H2AX mRNA] (PMID 34783124)
- ginsenoside Rg1 inhibits the reaction [Lipopolysaccharides results in increased expression of HSPA5 protein] (PMID 30918470)
- ginsenoside Rg1 inhibits the reaction [Lipopolysaccharides results in increased secretion of IL6 protein] (PMID 30918470)
- ginsenoside Rg1 inhibits the reaction [cobaltous chloride results in increased phosphorylation of MAPK8 protein] (PMID 24386346)
- ginsenoside Rg1 inhibits the reaction [cobaltous chloride results in increased phosphorylation of MAPK9 protein] (PMID 24386346)
- Mifepristone inhibits the reaction [ginsenoside Rg1 results in increased expression of MET protein] (PMID 26115870)
- MIR23A mRNA inhibits the reaction [ginsenoside Rg1 results in increased expression of MET protein] (PMID 26115870)
- Mifepristone inhibits the reaction [ginsenoside Rg1 results in decreased expression of MIR23A mRNA] (PMID 26115870)
- ginsenoside Rg1 inhibits the reaction [cobaltous chloride results in decreased activity of [MTOR protein binds to RAPTOR protein]] (PMID 24386346)
- ginsenoside Rg1 results in increased activity of [MTOR protein binds to RAPTOR protein] (PMID 24386346)
- [ginsenoside Rg1 co-treated with ginsenoside 20S-protopanaxatriol] results in increased expression of NFE2L2 protein (PMID 22780686)
- ginsenoside Rg1 inhibits the reaction [cobaltous chloride results in increased phosphorylation of PRKAA1 protein] (PMID 24386346)
- ginsenoside Rg1 promotes the reaction [Doxorubicin results in increased expression of RAD51 mRNA] (PMID 34783124)
- ginsenoside Rg1 inhibits the reaction [Lipopolysaccharides results in increased expression of SIRT1 protein] (PMID 30918470)
- SLCO1B3 protein binds to and results in increased transport of ginsenoside Rg1 (PMID 25297453)
- ginsenoside Rg1 inhibits the reaction [Lipopolysaccharides results in increased secretion of TNF protein] (PMID 30918470)
- ginsenoside Rg1 promotes the reaction [Doxorubicin results in increased expression of TP53 mRNA] (PMID 34783124)
- ginsenoside Rg1 promotes the reaction [Doxorubicin results in increased expression of XRCC1 mRNA] (PMID 34783124)

Effects on cell and tissue processes:
- ginsenoside Rg1 results in increased activation of protein kinase B activity, in Retinal Pigment Epithelium, Cell Line (PMID 24386346)
- Doxorubicin promotes the reaction [ginsenoside Rg1 results in increased apoptotic process], in Breast, Cell Line, Tumor (PMID 34783124)
- ginsenoside Rg1 promotes the reaction [Doxorubicin results in increased apoptotic process], in Breast, Cell Line, Tumor (PMID 34783124)
- ginsenoside Rg1 results in increased apoptotic process, in Breast, Cell Line, Tumor (PMID 34783124)
- Genistein inhibits the reaction [ginsenoside Rg1 results in decreased cell-cell signaling], in Human Umbilical Vein Endothelial Cells, Cell Line (PMID 11488454)
- ginsenoside Rg1 results in decreased cell-cell signaling, in Human Umbilical Vein Endothelial Cells, Cell Line (PMID 11488454)
- ginsenoside Rg1 results in increased cell migration, in Human Umbilical Vein Endothelial Cells (PMID 26115870)
- MIR23A mRNA inhibits the reaction [ginsenoside Rg1 results in increased cell migration], in Human Umbilical Vein Endothelial Cells (PMID 26115870)
- ginsenoside Rg1 results in increased cell population proliferation, in Human Umbilical Vein Endothelial Cells (PMID 26115870)
- MIR23A mRNA inhibits the reaction [ginsenoside Rg1 results in increased cell population proliferation], in Human Umbilical Vein Endothelial Cells (PMID 26115870)
- [ginsenoside Rg1 co-treated with Doxorubicin] affects cellular metabolic process, in Breast, Epithelial Cells, Cell Line (PMID 34783124)
- ginsenoside Rg1 promotes the reaction [Doxorubicin results in decreased cellular metabolic process], in Breast, Cell Line, Tumor (PMID 34783124)
- [ginsenoside Rg1 results in increased susceptibility to Doxorubicin] which results in decreased cellular metabolic process, in Breast, Cell Line, Tumor (PMID 34783124)
- ginsenoside Rg1 results in increased gap junction-mediated intercellular transport, in HeLa Cells (PMID 23900706)
- ginsenoside Rg1 inhibits the reaction [cobaltous chloride results in increased positive regulation of apoptotic process], in Retinal Pigment Epithelium, Cell Line (PMID 24386346)
- ginsenoside Rg1 inhibits the reaction [Lipopolysaccharides results in increased positive regulation of apoptotic process], in Lung, A549 Cells (PMID 30918470)
- ginsenoside Rg1 inhibits the reaction [Oxygen deficiency results in increased positive regulation of apoptotic process], in Retinal Pigment Epithelium, Cell Line (PMID 24386346)
- ginsenoside Rg1 results in increased positive regulation of apoptotic process, in Colon, Cell Line, Tumor (PMID 17912442, 19048608)
- ginsenoside Rg1 promotes the reaction [Cisplatin results in increased positive regulation of cell death], in HeLa Cells (PMID 23900706)
- ginsenoside Rg1 results in decreased positive regulation of cell death, in Retinal Pigment Epithelium, Cell Line (PMID 24386346)
- ginsenoside Rg1 results in decreased positive regulation of cell population proliferation, in Colon, Cell Line, Tumor (PMID 17912442, 19048608)
- ginsenoside Rg1 inhibits the reaction [cobaltous chloride results in increased positive regulation of p38MAPK cascade], in Retinal Pigment Epithelium, Cell Line (PMID 24386346)
- ginsenoside Rg1 inhibits the reaction [cobaltous chloride results in increased positive regulation of protein serine/threonine kinase activity], in Retinal Pigment Epithelium, Cell Line (PMID 24386346)
- ginsenoside Rg1 inhibits the reaction [cobaltous chloride results in increased positive regulation of reactive oxygen species biosynthetic process], in Retinal Pigment Epithelium, Cell Line (PMID 24386346)
- ginsenoside Rg1 inhibits the reaction [[Lipopolysaccharides results in increased positive regulation of reactive oxygen species biosynthetic process] which results in increased abundance of Reactive Oxygen Species], in Lung, A549 Cells (PMID 30918470)
- Doxorubicin promotes the reaction [[ginsenoside Rg1 affects reactive oxygen species metabolic process] which results in increased abundance of Reactive Oxygen Species], in Breast, Cell Line, Tumor, Intracellular Space (PMID 34783124)
- Doxorubicin promotes the reaction [[ginsenoside Rg1 affects reactive oxygen species metabolic process] which results in increased abundance of Reactive Oxygen Species], in Breast, Epithelial Cells, Cell Line, Intracellular Space (PMID 34783124)
- ginsenoside Rg1 affects reactive oxygen species metabolic process, in Breast, Cell Line, Tumor, Intracellular Space (PMID 34783124)
- ginsenoside Rg1 affects reactive oxygen species metabolic process, in Breast, Epithelial Cells, Cell Line, Intracellular Space (PMID 34783124)
- [ginsenoside Rg1 affects reactive oxygen species metabolic process] which results in increased abundance of Reactive Oxygen Species, in Breast, Cell Line, Tumor, Intracellular Space (PMID 34783124)
- [ginsenoside Rg1 affects reactive oxygen species metabolic process] which results in increased abundance of Reactive Oxygen Species, in Breast, Epithelial Cells, Cell Line, Intracellular Space (PMID 34783124)
- ginsenoside Rg1 promotes the reaction [[Doxorubicin affects reactive oxygen species metabolic process] which results in increased abundance of Reactive Oxygen Species], in Breast, Cell Line, Tumor, Intracellular Space (PMID 34783124)
- ginsenoside Rg1 promotes the reaction [[Doxorubicin affects reactive oxygen species metabolic process] which results in increased abundance of Reactive Oxygen Species], in Breast, Epithelial Cells, Cell Line, Intracellular Space (PMID 34783124)
- [isoborneol results in increased regulation of membrane permeability] which results in increased uptake of ginsenoside Rg1, in Caco-2 Cells (PMID 23691437)
- Doxorubicin promotes the reaction [ginsenoside Rg1 affects regulation of mitochondrial membrane potential], in Breast, Cell Line, Tumor, Mitochondria (PMID 34783124)
- ginsenoside Rg1 affects regulation of mitochondrial membrane potential, in Breast, Cell Line, Tumor, Mitochondria (PMID 34783124)
- ginsenoside Rg1 promotes the reaction [Doxorubicin affects regulation of mitochondrial membrane potential], in Breast, Cell Line, Tumor, Mitochondria (PMID 34783124)
- ginsenoside Rg1 results in increased tube formation, in Human Umbilical Vein Endothelial Cells (PMID 26115870)
- MIR23A mRNA inhibits the reaction [ginsenoside Rg1 results in increased tube formation], in Human Umbilical Vein Endothelial Cells (PMID 26115870)
